EPIDERMAL_CELL
Arabidopsis thaliana, PlantGSEA

PO:0004013 epidermal cell

Authors: TAIR workers
Collection: PO

Genes (15):
IRX9, BASL, APK, APK4, MAP18, FLS2, PHOT2, ACT8, NIP5;1, APK3, BOR1, ABCG11, ACT2, GAUT12, COW1
